# AT3G04970, DHHC-type zinc finger-containing protein (Arabidopsis thaliana)

Lipid-related gene in the LIPID MAPS Proteome Database (LMP011032). Gene ID 819657. UniProt Q3EBC2.

Synonyms: T9J14.8; T9J14_8
Alternate names: DHHC-type zinc finger-containing protein
EC Number: 2.3.1.225
Catalytic Activity: Palmitoyl-CoA + [protein]-L-cysteine = [protein]-S-palmitoyl-L-cysteine + CoA.
Function: Palmitoyl acyltransferase. {ECO:0000250}.
Similarity: Belongs to the DHHC palmitoyltransferase family. {ECO:0000305}.
Similarity: Contains 1 DHHC-type zinc finger. {ECO:0000255 PROSITE-ProRule:PRU00067}.
Subcellular Location: Endoplasmic reticulum membrane {ECO:0000305}; Multi-pass membrane protein {ECO:0000305}. Cytoplasmic vesicle membrane {ECO:0000305}; Multi-pass membrane protein {ECO:0000305}.
GO function: protein-cysteine S-palmitoyltransferase activity (IEA); zinc ion binding (IEA)
GO component: cytoplasmic vesicle (IEA); endoplasmic reticulum (IEA); integral component of membrane (IEA)
Domains: Zinc finger, DHHC-type, palmitoyltransferase